Target: lysine acetyltransferase 7
Class: enzyme
Family: Histone acetyltransferases (HATs)
Genes: human KAT7; mouse Kat7; rat Kat7

Ligands:
1. PF-9363 (inhibitor, inhibition; pIC50 7.2; human; PMID 37557181)